Text mining of the figure suggests these Homo sapiens genes: NES, ELK1, RASGRF1, TIAM1

Caption: Applications of SLIPT‐PM as a general tool for controlling diverse signaling molecules. a) cRaf‐mediated activation of the Raf/ERK pathway. b) Gαq‐mediated Ca2+ signaling and oscillations. c) Gαs‐mediated cAMP production. d) RasGRF1 (RasGEF)‐mediated Ras activation. e) PI3K‐mediated PI(3,4,5)P3 production. f) Tiam1 (RacGEF)‐mediated Rac activation and lamellipodium formation
Paper: Development and Recent Advances in SLIPT‐PM: A Chemogenetic Platform for Manipulating Signaling at the Plasma Membrane. Shuya Ohira, et al. Chembiochem. 2025 Jul 28;26(16). PMC12432485, F4
Pathway figure: Applications of SLIPT‐PM as a general tool for controlling diverse signaling molecules
